iIS312_Epimastigote: *Other
Organism: Trypanosoma cruzi Dm28c
10 reactions and 5 genes.

1. Nh4 Dissociation
   Ammonium <-> H+ + Ammonia  (peroxisome/glyoxysome)

2. Ammomnium proton dissociation
   H+ + Ammonia <-> Ammonium  (cytosol)

3. Tryparedoxin peroxidase
   Hydrogen peroxide + Reduced trypanothione <-> 2 H2O + Oxidized trypanothione  (peroxisome/glyoxysome)
   Genes: TCDM_10705

4. Tryparedoxin peroxidase
   Hydrogen peroxide + Reduced trypanothione <-> 2 H2O + Oxidized trypanothione  (mitochondria)
   Genes: TCDM_10705

5. HCO3 equilibration reaction, EC 4.2.1.1
   CO2 + H2O <-> H+ + Bicarbonate  (mitochondria)
   Genes: TCDM_04595

6. Glutathionylspermidine synthetase, EC 6.3.1.8, 6.3.1.9
   ATP C10H12N5O13P3 + Reduced glutathione + Spermidine <-> ADP C10H12N5O10P2 + Glutathionylspermidine + H+ + Phosphate  (cytosol)
   Genes: TCDM_08300

7. Trypanothione synthetase
   ATP C10H12N5O13P3 + Reduced glutathione + Glutathionylspermidine <-> ADP C10H12N5O10P2 + Phosphate + Reduced trypanothione  (cytosol)
   Genes: TCDM_02914 or TCDM_08339

8. Tryparedoxin peroxidase
   Hydrogen peroxide + Reduced trypanothione <-> 2 H2O + Oxidized trypanothione  (cytosol)
   Genes: TCDM_10705

9. Acyldihydroxyacetonephosphate reductase (L. major)
   0.01 Glycerone phosphate L major + H+ + NADPH -> 0.01 1 Acyl sn glycerol 3 phosphate L major + NADP+  (peroxisome/glyoxysome)

10. Mannan synthesis
   GDP D mannose -> GDP + H+ + Mannan  (cytosol)

Genes: TCDM_10705, TCDM_04595, TCDM_02914, TCDM_08339, TCDM_08300